Organism: Xanthomonas campestris pv. campestris (strain B100)

Sub-pathway: L-seryl-tRNA(Sec) from L-serine and tRNA(Sec)
Step 1 of 1: Serine--tRNA ligase, gene serS (xcc-b100_2666), UniProt B0RUV8, EC 6.1.1.11
  tRNA(Ser) + L-serine + ATP = L-seryl-tRNA(Ser) + AMP + diphosphate + H(+) [RHEA:12292]
  tRNA(Sec) + L-serine + ATP = L-seryl-tRNA(Sec) + AMP + diphosphate + H(+) [RHEA:42580]
  Location: Cytoplasm
  Function: Catalyzes the attachment of serine to tRNA(Ser). Is also able to aminoacylate tRNA(Sec) with serine, to form the misacylated tRNA L-seryl-tRNA(Sec), which will be further converted into selenocysteinyl-tRNA(Sec).
  Evidence for the pathway: by sequence model

Pathway: selenocysteinyl-tRNA(Sec) biosynthesis (aminoacyl-trna biosynthesis) in Xanthomonas campestris pv. campestris (strain B100).
